# C1c-C2c:*-*:C1b+C1d+C6a-C1b+C2c+C6a; C1d-C2c:O1a-*:C1a+C1c+C6a-C1a+C2c+C6a
KEGG reaction class RC01153 (atom-type changes at the reaction centre, the different atoms and the matched atoms)

Substrate-product pairs:
* (Z)-But-2-ene-1,2,3-tricarboxylate / (2S,3R)-3-Hydroxybutane-1,2,3-tricarboxylate

Reactions:
* (2S,3R)-3-Hydroxybutane-1,2,3-tricarboxylate <=> (Z)-But-2-ene-1,2,3-tricarboxylate + H2O (R04425)

Pathways:
* Propanoate metabolism (rn00640)
* Metabolic pathways (rn01100)
* Microbial metabolism in diverse environments (rn01120)
* Carbon metabolism (rn01200)

Orthologs:
* aconitate hydratase 2 / 2-methylisocitrate dehydratase [EC:4.2.1.3 4.2.1.99] (K01682)
* aconitate hydratase A / 2-methylisocitrate dehydratase [EC:4.2.1.3 4.2.1.99] (K27802)
